Reaction: ATP + D-Glycero-D-manno-heptose 1-phosphate <-> Diphosphate + ADP-D-glycero-D-manno-heptose (SABIO-RK)
Pathways: Biosynthesis of nucleotide sugars; Lipopolysaccharide biosynthesis; Metabolic pathways
KEGG Reaction: R05644